# CALM1-KCNE1-KCNQ1 complex

Organism: Homo sapiens
Source: CORUM
Cell line: HEK293 cells
Purification: two hybrid; coimmunoprecipitation; far western blotting; pull down
Reference: PMID 16556865

Calmodulin is essential for cardiac IKS channel gating and assembly. KCNE1 forms a ternary complex with wild-type KCNQ1 and Ca2+-CaM. CaM binding to KCNQ1 is essential for correct channel folding and assembly and for conferring Ca2+-sensitive IKS-current stimulation, which increases the cardiac repolarization reserve and therefore prevents the risk of ventricular arrhythmias.

Subunits (3):
- CALM1 (calmodulin 1): Calmodulin-1
- KCNQ1 (potassium voltage-gated channel subfamily Q member 1): Potassium voltage-gated channel subfamily KQT member 1
- KCNE1 (potassium voltage-gated channel subfamily E regulatory subunit 1): Potassium voltage-gated channel subfamily E member 1

Functions: voltage-gated potassium channel activity; channel activity; potassium channel complex; voltage-gated potassium channel activity involved in cardiac muscle cell action potential repolarization
Disease: Long-QT mutations located in the KCNQ1 C-terminus impair calmodulin (CaM) binding, which affects both channel gating and assembly.
